Kcnq2, Kcnq3 mouse PMID:14762142
GO-CAM causal activity model. Organism: Mus musculus.
Gene products: Ank3, Kcnq2, Kcnq3

Activities:
1. activity of Kcnq2 [PMID 14762142]
   occurs in: nerve [PMID 14762142]
   is causally upstream of or within action potential [PMID 14762142]

2. activity of Kcnq2 [PMID 14762142]
   occurs in: peripheral nervous system [PMID 14762142]

3. activity of Kcnq2 [PMID 14762142]
   occurs in: central nervous system ganglion [PMID 14762142]

4. activity of Kcnq2 [PMID 14762142]
   occurs in: node of Ranvier [PMID 14762142]

5. activity of Kcnq2 [PMID 14762142]
   occurs in: axon initial segment [PMID 14762142]

6. activity of Kcnq2 [PMID 14762142]
   is causally upstream of or within excitatory chemical synaptic transmission [PMID 14762142]

7. activity of Kcnq2 [PMID 14762142]
   is causally upstream of or within response to xenobiotic stimulus [PMID 14762142]

8. protein binding, enabled by Ank3 [PMID 14762142]
   occurs in: brain [PMID 14762142]

9. protein binding, enabled by Kcnq2 [PMID 14762142]
   occurs in: brain [PMID 14762142]

10. activity of Kcnq3 [PMID 14762142]
   occurs in: node of Ranvier [PMID 14762142]

11. activity of Kcnq3 [PMID 14762142]
   occurs in: axon initial segment [PMID 14762142]

12. potassium channel activity, enabled by Kcnq2 [PMID 14762142]
   occurs in: peripheral nerve [PMID 14762142]

13. activity of Kcnq3 [PMID 14762142]
   occurs in: spinal cord [PMID 14762142]

14. activity of Kcnq3 [PMID 14762142]
   occurs in: ependymal cell [PMID 14762142]

15. activity of Kcnq3 [PMID 14762142]
   occurs in: capillary [PMID 14762142]

16. activity of Kcnq3 [PMID 14762142]
   occurs in: cell surface [PMID 14762142]

17. activity of Kcnq2 [PMID 14762142]
   occurs in: brain [PMID 14762142]

18. activity of Kcnq2 [PMID 14762142]
   occurs in: pyramidal neuron [PMID 14762142]
Other statements:
- Kcnq2
- action potential
- molecular_function
- nerve